PTPN1/2 PROTAC X1
Type: synthetic organic

Targets:
- protein tyrosine phosphatase non-receptor type 1 [PTPN1] (inhibitor, binding; pIC50 9.8; human; PROTAC degrader)
- protein tyrosine phosphatase non-receptor type 2 [PTPN2] (inhibitor, binding; pIC50 9.7; human; PROTAC degrader)